OR52E6 (Homo sapiens): relations recorded in Comparative Toxicogenomics Database
Gene-to-gene relations here were derived automatically, often by joining two papers through a shared chemical. They need not mean that one gene acts on the other.

OR52E6 is affected by CGP 52608 [PMID 28238834]; Lactic Acid [PMID 30851411]; benzo[a]pyrene [PMID 27901495].
OR52E6 is in a complex with RORA.